Ortholog: putative peptidoglycan lipid II flippase
KEGG ortholog K03980
Symbol: murJ, mviN

Functional classification
  KEGG Orthology (KO) > Brite Hierarchies > Protein families: metabolism > Peptidoglycan biosynthesis and degradation proteins
  KEGG Orthology (KO) > Brite Hierarchies > Protein families: signaling and cellular processes > Transporters
  Peptidoglycan biosynthesis and degradation proteins > Precursor biosynthesis > Flippase
  Transporters > Other transporters > Electrochemical potential-driven transporters

Genes in model organisms
  Escherichia coli K-12 MG1655: murJ
  Mycobacterium tuberculosis H37Rv: Rv3910
  Pseudomonas aeruginosa PAO1: PA4562
  Synechocystis sp. PCC 6803: slr0488

Cross-references
  COG: COG0728
  TC: 2.A.66.4

References
  Sham LT et al. Bacterial cell wall. MurJ is the flippase of lipid-linked precursors for peptidoglycan biogenesis. Science 345:220-2 (2014) doi:10.1126/science.1254522
  Cao X et al. Vibrio alginolyticus MviN is a LuxO-regulated protein and affects cytotoxicity toward EPC cell. J Microbiol Biotechnol 20:271-80 (2010) doi:10.4014/jmb.0904.04031
